UDP-N-acetyl-D-glucosamine:protein-O-beta-N-acetyl-D-glucosaminyl transferase
KEGG reaction R09677

Equation:
UDP-N-acetyl-alpha-D-glucosamine + [Protein]-L-threonine <=> UDP + [Protein]-3-O-(N-acetyl-D-glucosaminyl)-L-threonine

Compounds:
UDP (C00015, C9H14N2O12P2)
UDP-N-acetyl-alpha-D-glucosamine (C00043, C17H27N3O17P2)
[Protein]-L-threonine (C19803, C5H8N2O3R2)
[Protein]-3-O-(N-acetyl-D-glucosaminyl)-L-threonine (C19804, C13H21N3O8R2)

Substrate-product pairs:
UDP / UDP-N-acetyl-alpha-D-glucosamine (RC00005)
[Protein]-L-threonine / [Protein]-3-O-(N-acetyl-D-glucosaminyl)-L-threonine (RC00397)

Enzymes:
protein O-GlcNAc transferase (EC 2.4.1.255)

Cross-references:
RHEA: 48911
